MNXR204950: reaction in the MetaNetX namespace

Reaction: NADH (MNXM10) + D-tagatofuranose 6-phosphate (MNXM1107945) + H(+) (MNXM1) = Galactitol 1-phosphate (MNXM1560612) + NAD(+) (MNXM8)
Mass and charge balanced.

The same reaction in each source database:
- VMH GLTPD: Nicotinamide adenine dinucleotide + Galactitol 1-phosphate => h + Nicotinamide adenine dinucleotide - reduced + D-Tagatose 6-phosphate
